Nuclear import of KAT8 (Human).
Organism: Homo sapiens
Type: Gene Ontology causal activity model

Steps, upstream to downstream:
1. nucleocytoplasmic carrier activity, enabled by KPNA2 [PMID 28991411]
   input: KAT8 [PMID 28991411]
   occurs in: cytoplasm [PMID 7604027]
   part of: NLS-bearing protein import into nucleus [PMID 28991411]
   directly positively regulates (+) step 2 (KPNB1 nuclear import signal receptor activity) [PMID 28991411]
2. nuclear import signal receptor activity, enabled by KPNB1 [PMID 14645851]
   part of: NLS-bearing protein import into nucleus [PMID 14645851]
   directly positively regulates (+) step 3 (KAT8 histone H4K16 acetyltransferase activity) [PMID 14645851]
3. histone H4K16 acetyltransferase activity, enabled by KAT8 [PMID 21217699]
   occurs in: nucleus [PMID 28991411]
   part of: positive regulation of DNA-templated transcription [PMID 21217699]

Gene products: KAT8, KPNA2, KPNB1